ift20 (ZFIN:ZDB-GENE-040614-2)
GO-CAM causal activity model. Organism: Danio rerio.

Annotated activities:
- ift20 acts causally upstream of or within intraciliary transport [author statement without traceable support: PMID 15182712]
Other statements:
- ift20 (located in axoneme) [direct assay: PMID 18304522]
- ift20 (located in ciliary basal body) [direct assay: PMID 18304522]